LINC02688 (Homo sapiens): relations recorded in Comparative Toxicogenomics Database

LINC02688 is affected by silicon dioxide [PMID 34973136].